Caption: Pathway of angiotensin II: AngII acts on angiotensin type 1 receptor (AT1R) and angiotensin type 2 receptor (AT2R), leading to vasoconstriction, pro‐inflammatory effect, and vasodilation and anti‐inflammatory effect, respectively. Ang (1–7) activates the MAS receptor (MASR), resulting in vasodilation, antiproliferative, and anti‐inflammatory effects. AngII can be converted to Ang‐A by mononuclear leukocyte‐derived aspartate decarboxylase (MLDAD). ACE2 then further converts Ang‐A to alamandine. As well, alamandine may be derived directly from Ang1–7. Agn‐A acts on AT1R, while alamandine activates mass‐related G‐protein‐coupled receptor member D (MrgD), resulting in vasodilation and antiproliferative effects. In addition, AngIII, which is derived from AngII by the effect of aminopeptidase (APA), is metabolized to AngIV by the effect of aminopeptidase M (APM). AngIV, by activating AT4R, leads to vasoconstriction, proliferation, and inflammation
Paper: Differential Roles of Angiotensin A and Alamandine in Parkinson's Disease: A Therapeutic Perspective on Nonclassical RAS Pathways. Ghadah H. Alshehri, et al. Brain Behav. 2025 Aug;15(8). PMC12340234, F2
Pathway figure: Angiotensin II: AngII acts on angiotensin type 1 receptor (AT1R) and angiotensin type 2 receptor (AT2R), leading to vasoconstriction, pro‐inflammatory effect, and vasodilation and anti‐inflammatory effect, respectively
